MNXR112169: (Z)-phenylacetaldehyde-oxime,NADPH:oxygen oxidoreductase (adding cysteine)

Reaction: (Z)-phenylacetaldehyde oxime (MNXM1108059) + H(+) (MNXM1) + O2 (MNXM735438) + L-cysteine (MNXM738068) + NADPH (MNXM738702) = S-(Phenylacetothiohydroximoyl)-L-cysteine (MNXM5924) + NADP(+) (MNXM5) + 2 H2O (WATER)
Mass and charge balanced.
Compounds:
- (Z)-phenylacetaldehyde oxime (MNXM1108059; chebi:50723), C8H9NO, charge 0, SMILES O/N=C\CC1=CC=CC=C1
- H(+) (MNXM1; mnx:PROTON), H, charge 1, SMILES [H+]
- O2 (MNXM735438; chebi:15379), O2, charge 0, SMILES O=O
- L-cysteine (MNXM738068; chebi:35235), C3H7NO2S, charge 0, SMILES [NH3+][C@@H](CS)C(=O)[O-]
- NADPH (MNXM738702; chebi:57783), C21H26N7O17P3, charge -4, SMILES NC(=O)C1=CN([C@@H]2O[C@H](COP(=O)([O-])OP(=O)([O-])OC[C@H]3O[C@@H](N4C=NC5=C4N=CN=C5N)[C@H](OP(=O)([O-])[O-])[C@@H]3O)[C@@H](O)[C@H]2O)C=CC1
- S-(Phenylacetothiohydroximoyl)-L-cysteine (MNXM5924; chebi:80979), C11H14N2O3S, charge 0, SMILES N[C@@H](CS/C(CC1=CC=CC=C1)=N\O)C(=O)O
- NADP(+) (MNXM5; chebi:58349), C21H25N7O17P3, charge -3, SMILES NC(=O)C1=CC=C[N+]([C@@H]2O[C@H](COP(=O)([O-])OP(=O)([O-])OC[C@H]3O[C@@H](N4C=NC5=C4N=CN=C5N)[C@H](OP(=O)([O-])[O-])[C@@H]3O)[C@@H](O)[C@H]2O)=C1
- H2O (WATER; mnx:WATER), H2O, charge 0, SMILES [H]O[H]
EC numbers: 1.14.-.-

The same reaction in each source database:
- KEGG R08653 ((Z)-phenylacetaldehyde-oxime,NADPH:oxygen oxidoreductase (adding cysteine)): (Z)-Phenylacetaldehyde oxime + L-Cysteine + NADPH + Oxygen + H+ <=> S-(Phenylacetothiohydroximoyl)-L-cysteine + NADP+ + 2 H2O
- MetaCyc RXN-4603: (Z)-phenylacetaldehyde oxime + dioxygen + L-cysteine + NADPH + H+ => (Z)-1-(L-cystein-S-yl)-N-hydroxy-2-phenylethan-1-imine + 2 H2O + NADP+
- ModelSEED rxn14259 ((Z)-phenylacetaldehyde-oxime,NADPH:oxygen oxidoreductase (adding cysteine); (Z)-phenylacetaldehyde-oxime,NADPH:oxygen oxidoreductase (addingcysteine); R08653): NADPH + O2 + H+ + L-Cysteine + (Z)-Phenylacetaldehyde oxime = 2 H2O + NADP + S-(Phenylacetothiohydroximoyl)-L-cysteine
